Pathway: dimethylallyl diphosphate biosynthesis
Organism: Aeromonas hydrophila subsp. hydrophila (strain ATCC 7966 / DSM 30187 / BCRC 13018 / CCUG 14551 / JCM 1027 / KCTC 2358 / NCIMB 9240 / NCTC 8049)

Class: Isoprenoid biosynthesis

Sub-pathway: dimethylallyl diphosphate from (2E)-4-hydroxy-3-methylbutenyl diphosphate
Step 1 of 1: 4-hydroxy-3-methylbut-2-enyl diphosphate reductase, gene ispH (AHA_0685), UniProt A0KG42, EC 1.17.7.4
  isopentenyl diphosphate + 2 oxidized [2Fe-2S]-[ferredoxin] + H2O = (2E)-4-hydroxy-3-methylbut-2-enyl diphosphate + 2 reduced [2Fe-2S]-[ferredoxin] + 2 H(+) [RHEA:24488]
  dimethylallyl diphosphate + 2 oxidized [2Fe-2S]-[ferredoxin] + H2O = (2E)-4-hydroxy-3-methylbut-2-enyl diphosphate + 2 reduced [2Fe-2S]-[ferredoxin] + 2 H(+) [RHEA:24825]
  Cofactors: [4Fe-4S] cluster
  Evidence for the pathway: by sequence model
